Organism: Oryctolagus cuniculus
Assembly: Homotetramer

Components:
1. RYR3 (Ryanodine receptor 3, UniProt Q9TS33-1), 4 copies

Ligands: Calmodulin (P62160). .; FKBP1A (P62943).; Calcium ions (Ca+2) (CHEBI:29108).; ATP (CHEBI:15422). .; Magnesium ions (Mg+2) (CHEBI:18420).
Rhea reactions: RHEA:29671
Evidence: physical interaction evidence used in manual assertion (ECO:0000353); intact:EBI-9542616
References: PMID 15276012, PMID 16084392, PMID 22822064, PMID 20961976, PMID 18003898

Complex: Ryanodine 3 complex
Complex Portal accession: CPX-3157
Also called: Brain ryanodine receptor-calcium release channel complex; Brain-type ryanodine receptor complex; Type 3 ryanodine receptor complex

A large homotetrameric intracellular calcium channel, member of the ryanodine receptors family, responsible for the release of Ca2+ from the SR in muscle cells, thereby triggering muscle fiber contraction. Also responsible for the release of Ca2+ from the ER in non-muscle cell types. Predominantly expressed in the diaphragm muscles, smooth muscle cells and in the brain (mainly in hippocampus, thalamus, Purkinje cells, corpus striatum) and in low levels in many other organs. RyR3 physically interacts with other proteins, small molecules and ions that modulate its activity: Low Ca+2 concentration activates RyR3, by binding to specific high-affinity Ca+2 sites. High Ca+2 concentration inhibits RyR3, by binding to less specific low-affinity Ca+2 sites. ATP stimulates RyR1 channel activity. Calmodulin with bound calcium inhibits the RyR3 channel activity, as is binding to magnesium ions (Mg+2). Binding to FKBP may physically stabilize the coordinated gating of the four RyRs in one RyR homotetramer.

Properties: The functional form of the RyR3 calcium channel is a 30 S homotetramer of negatively charged and cooperatively coupled subunits of high molecular weight. MW (tetramer) >2 MDa The calcium release channel activity resides in the C-terminal region while the remaining part of the protein constitutes the foot structure spanning the junctional gap between the sarcoplasmic reticulum (SR) and the T-tubule. The basic architecture can be described as a mushroom, with a large cup representing ~80% of the volume located in the cytoplasm and the stalk crossing the membrane into the SR/ER lumen. The large cytoplasmic domain is the site of interactions with a large number of the modulators of channel activity. Specifically, the corners of the cytoplasmic area, also called clamps, are the sites of interactions with modulators.

Gene Ontology: calcium ion binding (GO:0005509); calmodulin binding (GO:0005516); ryanodine-sensitive calcium-release channel activity (GO:0005219); calcium ion transmembrane transport (GO:0070588); ryanodine receptor complex (GO:1990425); sarcoplasmic reticulum membrane (GO:0033017)